UGT3A1 (Homo sapiens): relations recorded in Comparative Toxicogenomics Database
Pathway Commons computed the links between genes from records about chemicals. Many just mean that two genes share a chemical or a treatment in the cited papers.

UGT3A1 has its expression controlled by NOG [PMID 27188386].
UGT3A1 is affected by 17beta-estradiol [PMID 20106945]; CGP 52608 [PMID 28238834]; Heliotrine [PMID 26100227]; Senkirkine [PMID 26100227]; aflatoxin B1 [PMID 27153756]; all-trans-retinoic acid [PMID 21934132]; belinostat [PMID 26272509, 27188386]; benzo[a]pyrene [PMID 27901495, 32234424]; bis(2-ethylhexyl) phthalate [PMID 31163220]; cyclosporin A [PMID 20106945, 27989131]; dorsomorphin [PMID 27188386]; fulvestrant [PMID 31601247]; indometacin [PMID 16984733]; methylmercury chloride [PMID 28001369]; panobinostat [PMID 27188386]; paracetamol [PMID 29067470, 29246445]; pyrrolizidine alkaloid [PMID 26100227]; valproic acid [PMID 23179753, 24383497, 24935251, 25192806, 25979313, 26272509 and 2 more]; vorinostat [PMID 27188386].
UGT3A1 is in a complex with RORA.